5,6-dimethylbenzimidazole synthase
KEGG ortholog K04719
Symbol: bluB
EC: 1.13.11.79

Reactions catalysed:
Reduced FMN + Oxygen <=> Dimethylbenzimidazole + D-Erythrose 4-phosphate + H2O (R09083)

Pathways:
Riboflavin metabolism (map00740)
Metabolic pathways (map01100)
Biosynthesis of cofactors (map01240)

Functional classification:
Enzymes > 1. Oxidoreductases > 1.13  Acting on single donors with incorporation of molecular oxygen (oxygenases) > 1.13.11  With incorporation of two atoms of oxygen > 1.13.11.79  aerobic 5,6-dimethylbenzimidazole synthase

Genes in model organisms:
Mycobacterium tuberculosis H37Rv: Rv0306
Pseudomonas aeruginosa PAO1: PA1274

Cross-references:
COG: COG0778

References:
Gray MJ and Escalante-Semerena JC. Single-enzyme conversion of FMNH2 to 5,6-dimethylbenzimidazole, the lower ligand of B12. Proc Natl Acad Sci U S A 104:2921-6 (2007) doi:10.1073/pnas.0609270104
Taga ME et al. BluB cannibalizes flavin to form the lower ligand of vitamin B12. Nature 446:449-53 (2007) doi:10.1038/nature05611
